Data on one enzyme class from the literature (BRENDA) (part 1 of 2)

Reaction and mechanism:
- an aryl sulfate + a phenol = a phenol + an aryl sulfate (mechanism); Eubacterium sp., Lelliottia amnigena, Haemophilus sp. [Kobashi 1987, Kim 1986, Kwon 2001, Lee 1995]

Natural substrates and products:
- arylsulfate sulfotransferase follows a ping-pong bi-bi reaction mechanism, in which the catalytic residue His-436 undergoes transient sulfurylation; Escherichia coli, Escherichia coli CFT073 [Malojcic 2008]
- catalyzes the transfer of a sulfate group from a phenyl sulfate ester to a phenolic acceptor; Lelliottia amnigena [Kwon 2005]
- enzyme may play an important role in sulfo-conjugation of drugs and endogenous compounds; Eubacterium sp., Eubacterium sp. A-44 [Konishi-Imamura 1994]
- may play a role in metabolism and detoxification of phenolic compounds, through the enzymatic sulfation; Klebsiella sp., Klebsiella sp. K-36 [Kim 1992]
- 4-nitrophenyl sulfate + phenol -> 4-nitrophenol + phenyl sulfate (100% activity); Desulfitobacterium hafniense [Van Der Horst 2012]
- an aryl sulfate + a phenol -> a phenol + an aryl sulfate (periplasmic ASST is an in vivo substrate of DsbL, the most reactive oxidizing thioredoxin-like protein known to date, ASST activity is detected only when both functional proteins DsbL and DsbI are coexpressed); Escherichia coli [Grimshaw 2008]

Substrates and products:
- conexipyrones isolated from Conexibacter woesei function as sulfate shuttles in a two-enzyme assay, because their sulfated derivatives are accepted as donor molecules by the PAPS-independent arylsulfate sulfotransferase (ASST) Cpz4 to yield sulfated caprazamycin intermediates. Conexipyrones are also the genuine sulfate acceptor substrates of PAPS-dependent sulfotransferase CwoeST; Conexibacter woesei, Conexibacter woesei JCM 11494, Conexibacter woesei ID131577, Conexibacter woesei CIP 108061, Conexibacter woesei DSM 14684, Conexibacter woesei NBRC 100937 [Wiker 2019]
- enzyme does not react with 3-phosphoadenosine-5'-phosphosulfate; Eubacterium sp., Eubacterium sp. A-44 [Kobashi 1986]
- enzyme does not react with 3-phosphoadenosine-5'-phosphosulfate, primary alcohols, secondary alcohols and sugars; [Clostridium] innocuum, [Clostridium] innocuum 554 [Mozhaev 2002]
- no product formation observed with 3'-phosphoadenosine 5'-phosphosulfate as the donor substrate; Streptomyces sp., Streptomyces sp. MK730-62F2 [Kaysser 2010]
- only the 4-position of catecholamines is specifically sulfated, naturally occuring phenolic compounds, e.g. flavine, chalcone, xanthone are sulfated, tyrosine-containing peptides, e.g. enkephalin, LH-RH, vasopressin, angiotensin, proctorin, cholecystokinin octopeptide, phyllocerulein are sulfated with high yield, hydroxyl groups of tyrosine residues in peptides such as angiotensin can act as acceptors, does not act on 3'-phosphoadenylylsulfate or adenosine 3',5'-bisphosphate; Eubacterium sp., Eubacterium sp. A-44 [Kobashi 1987]
- the enzyme transfers a sulfate group from phenolic sulfate esters to phenolic acceptors; Eubacterium sp., Eubacterium sp. A-44 [Kim 2007]
- (5S)-5'-O-(5-amino-5-deoxy-beta-D-ribofuranosyl)-5'-C-[(2S,5S,6S)-5-carboxy-6-[[(2S)-2-hydroxytridecanoyl]oxy]-1,4-dimethyl-3-oxo-1,4-diazepan-2-yl]uridine + conexipyrone A sulfate -> (5S)-5'-O-(5-amino-5-deoxy-beta-D-ribofuranosyl)-5'-C-[(2S,5S,6S)-5-carboxy-6-[[(2S)-2-hydroxytridecanoyl]oxy]-1,4-dimethyl-3-oxo-1,4-diazepan-2-yl]-2'-O-sulfouridine + conexipyrone A; Conexibacter woesei, Conexibacter woesei JCM 11494, Conexibacter woesei ID131577, Conexibacter woesei CIP 108061, Conexibacter woesei DSM 14684, Conexibacter woesei NBRC 100937 [Wiker 2019]
- (5S)-5'-O-(5-amino-5-deoxy-beta-D-ribofuranosyl)-5'-C-[(2S,5S,6S)-5-carboxy-6-[[(2S)-2-hydroxytridecanoyl]oxy]-1,4-dimethyl-3-oxo-1,4-diazepan-2-yl]uridine + conexipyrone B sulfate -> (5S)-5'-O-(5-amino-5-deoxy-beta-D-ribofuranosyl)-5'-C-[(2S,5S,6S)-5-carboxy-6-[[(2S)-2-hydroxytridecanoyl]oxy]-1,4-dimethyl-3-oxo-1,4-diazepan-2-yl]-2'-O-sulfouridine + conexipyrone B; Conexibacter woesei, Conexibacter woesei JCM 11494, Conexibacter woesei ID131577, Conexibacter woesei CIP 108061, Conexibacter woesei DSM 14684, Conexibacter woesei NBRC 100937 [Wiker 2019]
- (5S)-5'-O-(5-amino-5-deoxy-beta-D-ribofuranosyl)-5'-C-[(2S,5S,6S)-5-carboxy-6-[[(2S)-2-hydroxytridecanoyl]oxy]-1,4-dimethyl-3-oxo-1,4-diazepan-2-yl]uridine + conexipyrone C sulfate -> (5S)-5'-O-(5-amino-5-deoxy-beta-D-ribofuranosyl)-5'-C-[(2S,5S,6S)-5-carboxy-6-[[(2S)-2-hydroxytridecanoyl]oxy]-1,4-dimethyl-3-oxo-1,4-diazepan-2-yl]-2'-O-sulfouridine + conexipyrone C; Conexibacter woesei, Conexibacter woesei JCM 11494, Conexibacter woesei ID131577, Conexibacter woesei CIP 108061, Conexibacter woesei DSM 14684, Conexibacter woesei NBRC 100937 [Wiker 2019]
- (5S)-5'-O-(5-amino-5-deoxy-beta-D-ribofuranosyl)-5'-C-[(2S,5S,6S)-5-carboxy-6-[[(2S)-2-hydroxytridecanoyl]oxy]-1,4-dimethyl-3-oxo-1,4-diazepan-2-yl]uridine + conexipyrone D sulfate -> (5S)-5'-O-(5-amino-5-deoxy-beta-D-ribofuranosyl)-5'-C-[(2S,5S,6S)-5-carboxy-6-[[(2S)-2-hydroxytridecanoyl]oxy]-1,4-dimethyl-3-oxo-1,4-diazepan-2-yl]-2'-O-sulfouridine + conexipyrone D; Conexibacter woesei, Conexibacter woesei JCM 11494, Conexibacter woesei ID131577, Conexibacter woesei CIP 108061, Conexibacter woesei DSM 14684, Conexibacter woesei NBRC 100937 [Wiker 2019]
- 2-naphthyl sulfate + phenol -> 2-naphthol + phenyl sulfate; Lelliottia amnigena, Haemophilus sp., Haemophilus sp. K-12 [Kwon 1999, Lee 1995]
- 3'-phosphoadenylylsulfate + 4-methylumbelliferol <=> adenosine 3',5'-bisphosphate + 4-methylumbelliferyl sulfate; Escherichia coli, Escherichia coli CFT073 [Malojcic 2008]
- 3'-phosphoadenylylsulfate + 4-nitrophenol <=> adenosine 3',5'-bisphosphate + 4-nitrophenyl sulfate; Escherichia coli, Escherichia coli CFT073 [Malojcic 2008]
- 3'-phosphoadenylylsulfate + phenol <=> adenosine 3',5'-bisphosphate + phenyl sulfate; Escherichia coli, Escherichia coli CFT073 [Malojcic 2008]
- 4-acetylphenyl sulfate + phenol -> 4-acetylphenol + phenyl sulfate (28% of the activity with 4-nitrophenyl sulfate); Klebsiella sp. [Kim 1992]
- 4-acetylphenyl sulfate + tyramine -> 4-(2-aminoethyl)phenyl sulfate + 4-acetylphenol (best donor with tyramine as acceptor); Eubacterium sp. [Kobashi 1987]
- 4-methylumbelliferyl sulfate + phenol -> 4-methylumbelliferol + phenyl sulfate; Lelliottia amnigena, Haemophilus sp. [Kwon 1999, Lee 1995, Kwon 2005]
- 4-methylumbelliferyl sulfate + phenol -> 4-methylumbelliferol + phenyl sulfate (55% of the activity with p-nitrophenyl sulfate); Klebsiella sp. [Kim 1992]
- 4-methylumbelliferyl sulfate + tyramine -> 4-(2-aminoethyl)phenyl sulfate + 4-methylumbelliferol; Eubacterium sp. [Kobashi 1987]
- 4-nitrophenyl sulfate + (5S)-5'-O-(5-amino-5-deoxy-beta-D-ribofuranosyl)-5'-C-[(2S,5S,6S)-5-carboxy-6-(hexadecanoyloxy)-4-methyl-3-oxo-1,4-diazepan-2-yl]uridine -> ? (highly efficient substrate); Streptomyces sp., Streptomyces sp. MK730-62F2 [Kaysser 2010]
- 4-nitrophenyl sulfate + 1-butanol -> 4-nitrophenol + butyl sulfate (10% conversion in 7 days); Desulfitobacterium hafniense [Van Der Horst 2012]
- 4-nitrophenyl sulfate + 1-naphthol -> 4-nitrophenol + 1-naphththyl sulfate (50% activity compared to phenol); Desulfitobacterium hafniense [Van Der Horst 2012]
- 4-nitrophenyl sulfate + 1-octanol -> 4-nitrophenol + octyl sulfate (10% conversion in 7 days); Desulfitobacterium hafniense [Van Der Horst 2012]
- 4-nitrophenyl sulfate + 1-pentanol -> 4-nitrophenol + pentyl sulfate (10% conversion in 7 days); Desulfitobacterium hafniense [Van Der Horst 2012]
- 4-nitrophenyl sulfate + 1-phenylethanol -> 4-nitrophenol + 1-phenylethyl sulfate (2-10% conversion in 7 days); Desulfitobacterium hafniense [Van Der Horst 2012]
- 4-nitrophenyl sulfate + 17beta-estradiol -> 4-nitrophenol + ? (after 24 h about 80% of the 17beta-estradiol is converted); Desulfitobacterium hafniense [Van Der Horst 2012]
- 4-nitrophenyl sulfate + 2-aminophenol -> 4-nitrophenol + 2-aminophenyl sulfate (136% activity compared to phenol); Desulfitobacterium hafniense [Van Der Horst 2012]
- 4-nitrophenyl sulfate + 2-butanol -> 4-nitrophenol + 2-butyl sulfate (2-10% conversion in 7 days); Desulfitobacterium hafniense [Van Der Horst 2012]
- 4-nitrophenyl sulfate + 2-naphthol -> 4-nitrophenol + 2-naphthyl sulfate (86% activity compared to phenol); Desulfitobacterium hafniense [Van Der Horst 2012]
- 4-nitrophenyl sulfate + 2-octanol -> 4-nitrophenol + 2-octyl sulfate (2-10% conversion in 7 days); Desulfitobacterium hafniense [Van Der Horst 2012]
- 4-nitrophenyl sulfate + 2-phenylethanol -> 4-nitrophenol + 2-phenylethyl sulfate (50% conversion in 7 days); Desulfitobacterium hafniense [Van Der Horst 2012]
- 4-nitrophenyl sulfate + 3,5-dimethoxyphenol -> 4-nitrophenol + 3,5-dimethoxyphenyl sulfate (33% activity compared to phenol); Desulfitobacterium hafniense [Van Der Horst 2012]
- 4-nitrophenyl sulfate + 3-chlorophenol -> 3-chlorophenyl sulfate + 4-nitrophenol; Klebsiella sp., Klebsiella sp. K-36 [Kim 1992]
- 4-nitrophenyl sulfate + 3-chlorophenol -> 4-nitrophenol + 3-chlorophenyl sulfate (138% activity compared to phenol); Desulfitobacterium hafniense [Van Der Horst 2012]
- 4-nitrophenyl sulfate + 4-acetaminophen -> 4-nitrophenol + 4-acetaminophenylsulfate; Citrobacter freundii, Lelliottia amnigena, Lelliottia amnigena AR-37 [Kang 2001, Kwon 1999]
- 4-nitrophenyl sulfate + 4-aminophenol -> 4-nitrophenol + 4-aminophenyl sulfate (102% activity compared to phenol); Desulfitobacterium hafniense [Van Der Horst 2012]
- 4-nitrophenyl sulfate + 4-chlorophenol -> 4-nitrophenol + 4-chlorophenyl sulfate (195% activity compared to phenol); Desulfitobacterium hafniense [Van Der Horst 2012]
- 4-nitrophenyl sulfate + 4-cresol -> 4-nitrophenol + 4-cresol sulfate (200% activity compared to phenol); Desulfitobacterium hafniense [Van Der Horst 2012]
- 4-nitrophenyl sulfate + 4-hydroxybenzoate -> 4-nitrophenol + 4-hydroxybenzoyl sulfate (low activity); Eubacterium sp., Eubacterium sp. A-44 [Kim 2007]
- 4-nitrophenyl sulfate + 4-hydroxybenzoic acid -> ? (0.7% activity compared to phenol); Desulfitobacterium hafniense [Van Der Horst 2012]
- 4-nitrophenyl sulfate + 4-hydroxyindole -> 4-nitrophenol + indol-4-yl sulfate (88% activity compared to phenol); Desulfitobacterium hafniense [Van Der Horst 2012]
- 4-nitrophenyl sulfate + 5-hydroxyindole -> 4-nitrophenol + indol-5-yl sulfate (74% activity compared to phenol); Desulfitobacterium hafniense [Van Der Horst 2012]
- 4-nitrophenyl sulfate + 9-phenanthrol -> 9-phenanthroyl sulfate + 4-nitrophenol; Klebsiella sp., Klebsiella sp. K-36 [Kim 1992]
- 4-nitrophenyl sulfate + [hirudin HV-1]-PYYYLQ -> ? + 4-nitrophenol (derived from hirudin variant-1, enzyme does not sulfate rHV-1, only the [E61Y,E62Y]-mutated variant, sulfation of Tyr62 or Tyr63 or both); Eubacterium sp., Eubacterium sp. A-44 [Muramatsu 1994]
- 4-nitrophenyl sulfate + alpha-naphthol -> 4-nitrophenol + 1-naphththyl sulfate; Klebsiella sp., Klebsiella sp. K-36, Citrobacter freundii, Lelliottia amnigena, Lelliottia amnigena AR-37, Haemophilus sp., Haemophilus sp. K-12 [Kim 1992, Kang 2001, Kwon 2001, Lee 1995]
- 4-nitrophenyl sulfate + alpha-naphthol -> 4-nitrophenol + 1-naphththyl sulfate (best acceptor); Lelliottia amnigena, Lelliottia amnigena AR-37 [Kwon 1999]
- 4-nitrophenyl sulfate + alpha-naphthol -> 4-nitrophenol + 1-naphththyl sulfate (best acceptor with p-nitrophenol as donor); Eubacterium sp., Eubacterium sp. A-44 [Kobashi 1987]
- 4-nitrophenyl sulfate + benzyl alcohol -> 4-nitrophenol + benzyl sulfate (10% conversion in 7 days); Desulfitobacterium hafniense [Van Der Horst 2012]
- 4-nitrophenyl sulfate + cholecystokinin-8 -> ? + 4-nitrophenol; Eubacterium sp., Eubacterium sp. A-44 [Kobashi 1986]
- 4-nitrophenyl sulfate + cyclohexanol -> 4-nitrophenol + cyclohexyl sulfate (10% conversion in 7 days); Desulfitobacterium hafniense [Van Der Horst 2012]
- 4-nitrophenyl sulfate + D-glucose -> ? (2-10% conversion in 7 days); Desulfitobacterium hafniense [Van Der Horst 2012]
- 4-nitrophenyl sulfate + dihydroxyacetone -> 4-nitrophenol + ? (2-10% conversion in 7 days); Desulfitobacterium hafniense [Van Der Horst 2012]
- 4-nitrophenyl sulfate + dopamine -> 4-nitrophenol + ? (540% activity compared to phenol); Desulfitobacterium hafniense [Van Der Horst 2012]
- 4-nitrophenyl sulfate + dopamine -> ? + 4-nitrophenol; Homo sapiens [Bidwell 1998]
- 4-nitrophenyl sulfate + enkephalin -> ? + 4-nitrophenol; Eubacterium sp., Eubacterium sp. A-44 [Kobashi 1986]
- 4-nitrophenyl sulfate + epinephrine -> ? + 4-nitrophenol; Eubacterium sp., Eubacterium sp. A-44 [Kobashi 1987]
- 4-nitrophenyl sulfate + estradiol -> estradiol sulfate + 4-nitrophenol; Eubacterium sp., Eubacterium sp. A-44 [Kobashi 1987]
- 4-nitrophenyl sulfate + estrone -> 4-nitrophenol + estrone 3-sulfate (after 24 h 90% of the estrone is sulfated); Desulfitobacterium hafniense [Van Der Horst 2012]
- 4-nitrophenyl sulfate + furfuryl alcohol -> 4-nitrophenol + furfuryl sulfate (10% conversion in 7 days); Desulfitobacterium hafniense [Van Der Horst 2012]
- 4-nitrophenyl sulfate + glycerol -> 4-nitrophenol + ? (10% conversion in 7 days); Desulfitobacterium hafniense [Van Der Horst 2012]
- 4-nitrophenyl sulfate + insulin -> ? + 4-nitrophenol; Eubacterium sp., Eubacterium sp. A-44 [Kobashi 1986]
- 4-nitrophenyl sulfate + isoquercetin -> 4-nitrophenol + isoquercetin 4'-O-sulfate (i.e. quercetin 3-O-glucoside); Desulfitobacterium hafniense [Roubalova 2015]
- 4-nitrophenyl sulfate + kyotorphin -> ? + 4-nitrophenol; Eubacterium sp., Eubacterium sp. A-44 [Kobashi 1986]
- 4-nitrophenyl sulfate + Leu-enkephalin -> 4-nitrophenol + Leu-enkephalin sulfate (within 48 h 91% of Leu-enkephalin is sulfated which reaches 98% after 6 days of incubation); Desulfitobacterium hafniense [Van Der Horst 2012]
- 4-nitrophenyl sulfate + N-hydroxysuccinimide -> ? (2-10% conversion in 7 days); Desulfitobacterium hafniense [Van Der Horst 2012]
- 4-nitrophenyl sulfate + octyl glucoside -> ? (2-10% conversion in 7 days); Desulfitobacterium hafniense [Van Der Horst 2012]
- 4-nitrophenyl sulfate + phenol -> 4-nitrophenol + phenyl sulfate (ping pong bi-bi mechanism); Streptomyces sp., Streptomyces sp. MK730-62F2 [Kaysser 2010]
- 4-nitrophenyl sulfate + phenol -> phenyl sulfate + 4-nitrophenol; Eubacterium sp., Eubacterium sp. A-44, Klebsiella sp., Citrobacter freundii, Lelliottia amnigena, Lelliottia amnigena AR-37, Haemophilus sp., Haemophilus sp. K-12, [Clostridium] innocuum, [Clostridium] innocuum 554 [Kobashi 1987, Kim 1986, Kim 1992, Kang 2001, Konishi-Imamura 1995, Kwon 1999, Lee 1995, Mozhaev 2002]
- 4-nitrophenyl sulfate + phenolphthalein -> phenolphthalein O-sulfate + 4-nitrophenol; Eubacterium sp., Eubacterium sp. A-44 [Kim 1986]
- 4-nitrophenyl sulfate + quercetin -> 4-nitrophenol + quercetin 3'-O-sulfate; Desulfitobacterium hafniense [Roubalova 2015]
- 4-nitrophenyl sulfate + resorcinol -> 4-nitrophenol + resorcinyl sulfate (70% activity compared to phenol); Desulfitobacterium hafniense [Van Der Horst 2012]
- 4-nitrophenyl sulfate + resorcinol -> resorcinol O-sulfate + 4-nitrophenol; Citrobacter freundii, Lelliottia amnigena, Lelliottia amnigena AR-37, Haemophilus sp., Haemophilus sp. K-12 [Kang 2001, Kwon 1999, Lee 1995]
- 4-nitrophenyl sulfate + salicylamide -> salicylamide O-sulfate + 4-nitrophenol; Eubacterium sp., Eubacterium sp. A-44 [Kim 1986]
- 4-nitrophenyl sulfate + taxifolin -> 4-nitrophenol + taxifolin 4'-O-sulfate (i.e. 2,3-dihydroquercetin); Desulfitobacterium hafniense [Roubalova 2015]
- 4-nitrophenyl sulfate + trypsin inhibitor -> ? + 4-nitrophenol; Eubacterium sp. [Kobashi 1986]
- 4-nitrophenyl sulfate + tyramine -> 4-(2-aminoethyl)phenyl sulfate + 4-nitrophenol; Eubacterium sp., Eubacterium sp. A-44, Citrobacter freundii, Lelliottia amnigena, Lelliottia amnigena AR-37 [Kobashi 1987, Konishi-Imamura 1994, Kang 2001, Konishi-Imamura 1995, Kwon 1999]
- 4-nitrophenyl sulfate + tyramine -> 4-(2-aminoethyl)phenyl sulfate + 4-nitrophenol (product: i.e. tyramine O-sulfate); Eubacterium sp., Eubacterium sp. A-44 [Kim 1986]
- 4-nitrophenyl sulfate + tyramine -> 4-nitrophenol + 4-(2-aminoethyl)phenyl sulfate (60% activity compared to phenol); Desulfitobacterium hafniense [Van Der Horst 2012]
- 4-nitrophenyl sulfate + tyramine -> 4-nitrophenol + tyramine sulfate (best acceptor substrate); Eubacterium sp., Eubacterium sp. A-44 [Kim 2007]
- 4-nitrophenyl sulfate + tyrosine -> 4-nitrophenol + tyrosine sulfate (low activity); Eubacterium sp., Eubacterium sp. A-44 [Kim 2007]
- 4-nitrophenyl sulfate + tyrosine -> tyrosine O-sulfate + 4-nitrophenol; Citrobacter freundii, Lelliottia amnigena [Kang 2001, Kwon 1999]
- 4-nitrophenyl sulfate + tyrosine methylester -> O-sulfotyrosine methylester + 4-nitrophenol; Eubacterium sp. [Kobashi 1986]
- alpha-naphthyl sulfate + phenol -> alpha-naphthol + phenyl sulfate; Lelliottia amnigena, Haemophilus sp., Haemophilus sp. K-12 [Kwon 1999, Lee 1995]
- an aryl sulfate + a phenol -> a phenol + an aryl sulfate; Escherichia coli [Grimshaw 2008]
- estrone sulfate + phenol -> estrone + phenyl sulfate (11% of the activity with p-nitrophenyl sulfate); Klebsiella sp. [Kim 1992]
- hydroxyacylcaprazol E + a phenol -> a phenol + hydroxyacylcaprazol E sulfate; Streptomyces sp., Streptomyces sp. MK730-62F2 [Tang 2013]
- methylumbelliferone sulfate + phenol -> methylumbelliferone + phenyl sulfate (ping pong bi-bi mechanism); Streptomyces sp., Streptomyces sp. MK730-62F2 [Kaysser 2010]
- phenyl sulfate + an aryl alcohol -> phenol + an aryl sulfate; Eubacterium sp., Eubacterium sp. A-44, Klebsiella sp., Klebsiella sp. K-36 [Kobashi 1987, Kim 1992]

Cofactors:
- adenosine 3',5'-bisphosphate; Escherichia coli [Malojcic 2008]

Metals and ions:
- ineffective: Ca2+, Ba2+; Eubacterium sp. [Kobashi 1987]
- the presence of 20 mM Mg2+ or 2 mM Ni2ΓΌ in the assay leads to the precipitation of the protein; Streptomyces sp. [Kaysser 2010]
- Co2+ (33% increase at 2 mM); Klebsiella sp. [Kim 1992]
- Mg2+ (51% increase at 0.6 mM); Eubacterium sp. [Konishi-Imamura 1995]
- Mg2+ (65% increase at 2 mM); Klebsiella sp. [Kim 1992]
- Mg2+ (increases activity by 10-20%); Eubacterium sp. [Kim 1986]
- Mn2+ (23% increase at 0.6 mM); Eubacterium sp. [Konishi-Imamura 1995]
- Mn2+ (increases activity by 10-20%); Eubacterium sp. [Kim 1986]

Activators (+):
- disulfide bond required for activity; Lelliottia amnigena [Kwon 2005]
- Diethyldithiocarbamic acid sodium salt; Eubacterium sp. [Kobashi 1987]
- EDTA (the addition of 0.1 mM EDTA increases product formation by 2.5fold); Streptomyces sp. [Kaysser 2010]
- thioredoxin-like protein DsbL (besides the role of DsbL in the formation of the structural disulfide bond of ASST, it might improve the folding efficiency of ASST in vivo by preventing unspecific aggregation of ASST); Escherichia coli [Grimshaw 2008]
- tosyl-L-Lys chloromethyl ketone; Eubacterium sp. [Kobashi 1987]

Inhibitors (-):
- 1-naphthyl sulfate (competitive with 4-nitrophenyl sulfate, noncompetitive with 1-naphthol); Lelliottia amnigena, Haemophilus sp. [Kwon 2001, Lee 1995]
- 4-chloromercuribenzenesulfonic acid (50% inhibition at 0.0000038 mM); Eubacterium sp. [Kim 1986]
- 4-nitrophenol (noncompetitive with respect to 4-nitrophenyl sulfate, competitive with respect to alpha-naphthol); Lelliottia amnigena, Haemophilus sp. [Kwon 2001, Lee 1995]
- acetone (in acetone the activity of the enzyme decreases to 30-34% of the original activity); Desulfitobacterium hafniense [Van Der Horst 2012]
- ATP (non-competitive, enzyme is not phosphorylated but binds ATP); Eubacterium sp. [Konishi-Imamura 1995]
- Ca2+ (33% inhibition at 2 mM); Klebsiella sp. [Kim 1992]
- Cd2+ (2 mM); Haemophilus sp. [Lee 1995]
- Cd2+ (almost complete inhibition at 2 mM); Klebsiella sp. [Kim 1992]
- Co2+ (slight inhibition at 2 mM); Haemophilus sp. [Lee 1995]
- Cu2+ (37% inhibition at 2 mM); Klebsiella sp. [Kim 1992]
- Cu2+ (50% inhibition at 0.01 mM); Eubacterium sp. [Kim 1986]
- Cu2+ (50% inhibition at 0.6 mM); Eubacterium sp. [Konishi-Imamura 1995]
- Cu2+ (slight inhibition at 2 mM); Haemophilus sp. [Lee 1995]
- diethyl dicarbonate (50% inhibition at 0.28 mM); Eubacterium sp. [Kim 1986]
- dimethylformamide (in dimethylformamide the activity of the enzyme decreases to 30-34% of the original activity); Desulfitobacterium hafniense [Van Der Horst 2012]
- dioxane (in dioxane the activity of the enzyme decreases to 30-34% of the original activity); Desulfitobacterium hafniense [Van Der Horst 2012]
- diphosphate (non-competitive); Eubacterium sp. [Konishi-Imamura 1995]
- DTNB (50% inhibition at 0.023 mM); Eubacterium sp. [Kim 1986]
- EDTA (inactivation reversed by addition of metal ions); Eubacterium sp., Klebsiella sp. [Kim 1986, Kim 1992]
- Fe2+ (50% inhibition at 0.6 mM); Eubacterium sp. [Kim 1986]
- Hg2+ (50% inhibition at 0.001 mM); Eubacterium sp. [Kim 1986]
- N-tosyl-L-lysylchloromethane (50% inhibition at 0.04 mM); Eubacterium sp. [Kim 1986]
- Ni2+ (2 mM); Haemophilus sp. [Lee 1995]
- Ni2+ (32% inhibition at 2 mM); Klebsiella sp. [Kim 1992]
- Ni2+ (50% inhibition at 1 mM); Eubacterium sp. [Kim 1986]
- nucleotide triphosphates (non-competitive); Eubacterium sp. [Konishi-Imamura 1995]
- Pb2+ (35% inhibition at 2 mM); Klebsiella sp. [Kim 1992]
- PCMB (50% inhibition at 0.000025 mM); Eubacterium sp. [Kim 1986]
- Pentachlorophenol (50% inhibition at 0.0255 mM with tyramine as substrate); Eubacterium sp. [Konishi-Imamura 1995]
- phenol; Escherichia coli, Streptomyces sp. [Malojcic 2008, Kaysser 2010]
- tetrahydrofuran (in tetrhydrofuran the activity of the enzyme decreases to 30-34% of the original activity); Desulfitobacterium hafniense [Van Der Horst 2012]
- Zn2+ (2 mM); Haemophilus sp. [Lee 1995]
- Zn2+ (38% inhibition at 2 mM); Klebsiella sp. [Kim 1992]
- Zn2+ (50% inhibition at 0.2 mM); Eubacterium sp. [Kim 1986]
- Zn2+ (99% inhibition at 0.6 mM); Eubacterium sp. [Konishi-Imamura 1995]

Ki:
- 0.048 mM for phenol (at pH 8.0, at 25°C); Escherichia coli [Malojcic 2008]
- 0.12 mM for 4-nitrophenol (pH 9, 37°C, for alpha-naphthol); Haemophilus sp. [Lee 1995]
- 0.15 mM for 4-nitrophenol (pH 9, 37°C, for alpha-naphthol); Lelliottia amnigena [Kwon 2001]
- 0.2 mM for diphosphate (for tyramine); Eubacterium sp. [Konishi-Imamura 1995]
- 0.45 mM for ATP (for tyramine); Eubacterium sp. [Konishi-Imamura 1995]
- 0.66 mM for ATP (for 4-nitrophenyl sulfate); Eubacterium sp. [Konishi-Imamura 1995]
- 0.7 mM for diphosphate (for 4-nitrophenyl sulfate); Eubacterium sp. [Konishi-Imamura 1995]
- 0.87 mM for 4-nitrophenol (pH 9, 37°C, for 4-nitrophenyl sulfate); Lelliottia amnigena [Kwon 2001]
- 0.89 mM for 4-nitrophenol (pH 9, 37°C, for 4-nitrophenyl sulfate); Haemophilus sp. [Lee 1995]
- 1.1 mM for phenol (at pH 10.0, at 25°C); Escherichia coli [Malojcic 2008]
- 1.63 mM for 1-naphthyl sulfate (pH 9, 37°C, for 1-naphthol); Lelliottia amnigena [Kwon 2001]
- 1.7 mM for 1-naphthyl sulfate (pH 9, 37°C, for 1-naphthol); Haemophilus sp. [Lee 1995]
- 2.68 mM for 1-naphthyl sulfate (pH 9, 37°C, for 4-nitrophenyl sulfate); Lelliottia amnigena [Kwon 2001]
- 2.72 mM for 1-naphthyl sulfate (pH 9, 37°C, for 4-nitrophenyl sulfate); Haemophilus sp. [Lee 1995]
- 41.7 mM for phenol (using 4-nitrophenol sulfate as substrate, at pH 6.7, temperature not specified in the publication); Streptomyces sp. [Kaysser 2010]
- 46.1 mM for phenol (using methyl umbelliferone sulfate as substrate at pH 6.7, temperature not specified in the publication); Streptomyces sp. [Kaysser 2010]

KM:
- 0.0111 mM for dopamine (recombinant protein); Homo sapiens [Bidwell 1998]
- 0.0259 mM for phenol (using 4-nitrophenyl sulfate as cosubstrate, at pH 6.7, temperature not specified in the publication); Streptomyces sp. [Kaysser 2010]
- 0.0297 mM for phenol (using methylumbelliferone sulfate as cosubstrate, at pH 6.7, temperature not specified in the publication); Streptomyces sp. [Kaysser 2010]
- 0.0345 mM for methylumbelliferone sulfate (at pH 6.7, temperature not specified in the publication); Streptomyces sp. [Kaysser 2010]
- 0.0445 mM for 4-Methylumbelliferyl sulfate (at pH 8.0, at 25°C); Escherichia coli [Malojcic 2008]
- 0.0481 mM for 4-nitrophenyl sulfate (at pH 6.7, temperature not specified in the publication); Streptomyces sp. [Kaysser 2010]
- 0.095 mM for 4-nitrophenyl sulfate (pH 10, 37°C, with phenol as second substrate); Haemophilus sp. [Lee 1995]
- 0.104 mM for 4-nitrophenyl sulfate (with tyramine as second substrate, pH 8, 37°C); Eubacterium sp. [Kim 1986]
- 0.11 mM for 4-nitrophenyl sulfate (with phenol as second substrate, pH 8, 37°C); Klebsiella sp. [Kim 1992]
- 0.163 mM for 4-nitrophenyl sulfate (pH 9, 37°C, with phenol as second substrate); Lelliottia amnigena [Kwon 1999]
- 0.314 mM for phenol (pH 9, 37°C, with 4-nitrophenyl sulfate as second substrate); Lelliottia amnigena [Kwon 1999]
- 0.66 mM for phenol (with 4-nitrophenyl sulfate as second substrate, pH 8, 37°C); Klebsiella sp. [Kim 1992]
- 0.71 mM for phenol (pH 10, 37°C, with 4-nitrophenyl sulfate as second substrate); Haemophilus sp. [Lee 1995]
- 1.35 mM for phenol (at pH 8.0, at 25°C); Escherichia coli [Malojcic 2008]
- 3.5 mM for tyramine (with 4-nitrophenyl sulfate as second substrate, pH 8, 37°C); Eubacterium sp. [Kim 1986]

Enzyme: EC 2.8.2.22: aryl-sulfate sulfotransferase.
Protein:
- Homo sapiens, Eubacterium sp., [Clostridium] innocuum, [Clostridium] innocuum 554, Lelliottia amnigena, Eubacterium sp. A-44, Desulfitobacterium hafniense [Bidwell 1998, Konishi-Imamura 1995, Mozhaev 2002, Kwon 2005, Kim 2007, Van Der Horst 2012, Roubalova 2015]
- A-44; Eubacterium sp., Eubacterium sp. A-44 [Kobashi 1987, Kim 1986, Konishi-Imamura 1994, Muramatsu 1994, Kobashi 1986]
- K-12; Haemophilus sp., Haemophilus sp. K-12 [Lee 1995]
- K-36; Klebsiella sp., Klebsiella sp. K-36 [Kim 1992]
- assT (Q8FDI4); Escherichia coli, Escherichia coli CFT073 [Malojcic 2008]
- assT (Q8FDI4) (virulent uropathogenic Escherichia coli strain CFT073, isolated from the blood of a patient with acute pyelonephritis, is cytotoxic for human renal cells); Escherichia coli [Grimshaw 2008]
- astA (Q939L2); Citrobacter freundii [Kang 2001]
- astA (Q9XDP2) (AR-37); Lelliottia amnigena, Lelliottia amnigena AR-37 [Kwon 1999, Kwon 2001]
- cpz4 (D6N7U5); Streptomyces sp., Streptomyces sp. MK730-62F2 [Kaysser 2010, Tang 2013]
- Cwoe_4788 (D3FB09); Conexibacter woesei, Conexibacter woesei CIP 108061, Conexibacter woesei DSM 14684, Conexibacter woesei ID131577, Conexibacter woesei JCM 11494, Conexibacter woesei NBRC 100937 [Wiker 2019]

References:
[Kobashi 1987] Kobashi, K.; Kim, D.H.; Morikawa, T. A novel type of arylsulfotransferase (1987), J. Protein Chem., 6, 237-244.
[Kim 1986] Kim, D.H.; Konishi, L.; Kobashi, K. Purification, characterization and reaction mechanism of novel arylsulfotransferase obtained from an anaerobic bacterium of human intestine (1986), Biochim. Biophys. Acta, 872, 33-41.
[Konishi-Imamura 1994] Konishi-Imamura, L.; Dohi, K.; Sato, M.; Kobashi, K. Improved purification of arylsulfate sulfotransferase from human intestinal bacterium by using polyclonal antibody (1994), J. Biochem., 115, 1097-1100.
[Kim 1992] Kim, D.H.; Kim, H.S.; Kobashi, K. Purification and characterization of novel sulfotransferase obtained from Klebsiella K-36, an intestinal bacterium of rat (1992), J. Biochem., 112, 456-460.
[Bidwell 1998] Bidwell, L.M.; Gillam, E.M.J.; Gaedigk, A.; Zhu, X.; Grant, D.; McManus, M.E. Bacterial expression of two human aryl sulfotransferases (1998), Chem. Biol. Interact., 109, 137-141.
[Muramatsu 1994] Muramatsu, R.; Nukuf, E.; Sukesada, A.; Misawa, S.; Komatsu, Y.; Okayama, T.; Wada, K.; Morikawa, T.; Hayashi, H.; Kobashi, K. Enzymic O-sulfation of tyrosine residues in hirudins by sulfotransferase from Eubacterium A-44 (1994), Eur. J. Biochem., 223, 243-248.
[Kang 2001] Kang, J.W.; Jeong, Y.J.; Kwon, A.R.; Yun, H.J.; Kim, D.H.; Choi, E.C. Cloning, sequence analysis, and characterization of the astA gene encoding an arylsulfate sulfotransferase from Citrobacter freundii (2001), Arch. Pharm. Res., 24, 316-322.
[Konishi-Imamura 1995] Konishi-Imamura, L.; Kim, D.H.; Koizumi, M.; Kobashi, K. Regulation of arylsulfate sulfotransferase from a human intestinal bacterium by nucleotides and magnesium ion (1995), J. Enzyme Inhib., 8, 233-241.
[Kwon 1999] Kwon, A.R.; Oh, T.G.; Kim, D.H.; Choi, E.C. Molecular cloning of the arylsulfate sulfotransferase gene and characterization of its product from Enterobacter amnigenus AR-37 (1999), Protein Expr. Purif., 17, 366-372.
[Kwon 2001] Kwon, A.R.; Yun, H.J.; Choi, E.C. Kinetic mechanism and identification of the active site tyrosine residue in Enterobacter amnigenus arylsulfate sulfotransferase (2001), Biochem. Biophys. Res. Commun., 285, 526-529.
[Lee 1995] Lee, N.S.; Kim, B.T.; Kim, D.H.; Kobashi, K. Purification and reaction mechanism of arylsulfate sulfotransferase from Haemophilus K-12, a mouse intestinal bacterium (1995), J. Biochem., 118, 796-801.
[Mozhaev 2002] Mozhaev, V.V.; Khmelnitsky, Y.L.; Sanchez-Riera, F.; Maurina-Brunker, J.; Rosson, R.A.; Grund, A.D. Arylsulfotransferase from Clostridium innocuum-A new enzyme catalyst for sulfation of phenol-containing compounds (2002), Biotechnol. Bioeng., 78, 567-575.
[Kobashi 1986] Kobashi, K.; Kim, D.H. A novel sulfotransferase sulfates tyrosine-containing peptides and proteins (1986), Biochem. Biophys. Res. Commun., 140, 38-42.
[Kwon 2005] Kwon, A.R.; Choi, E.C. Role of disulfide bond of arylsulfate sulfotransferase in the catalytic activity (2005), Arch. Pharm. Res., 28, 561-565.
[Kim 2007] Kim, B.; Hyun, Y.J.; Lee, K.S.; Kobashi, K.; Kim, D.H. Cloning, expression and purification of arylsulfate sulfotransferase from Eubacterium A-44 (2007), Biol. Pharm. Bull., 30, 11-14.
[Grimshaw 2008] Grimshaw, J.P.; Stirnimann, C.U.; Brozzo, M.S.; Malojcic, G.; Gruetter, M.G.; Capitani, G.; Glockshuber, R. DsbL and DsbI form a specific dithiol oxidase system for periplasmic arylsulfate sulfotransferase in uropathogenic Escherichia coli (2008), J. Mol. Biol., 380, 667-680.
[Malojcic 2008] Malojcic, G.; Owen, R.L.; Grimshaw, J.P.; Brozzo, M.S.; Dreher-Teo, H.; Glockshuber, R. A structural and biochemical basis for PAPS-independent sulfuryl transfer by aryl sulfotransferase from uropathogenic Escherichia coli (2008), Proc. Natl. Acad. Sci. USA, 105, 19217-19222.
[Van Der Horst 2012] Van Der Horst, M.; Van Lieshout, J.; Bury, A.; Hartog, A.; Wever, R. Sulfation of various alcoholic groups by an arylsulfate sulfotransferase from Desulfitobacterium hafniense and synthesis of estradiol sulfate (2012), Adv. Synth. Catal., 354, 3501-3508.
[Kaysser 2010] Kaysser, L.; Eitel, K.; Tanino, T.; Siebenberg, S.; Matsuda, A.; Ichikawa, S.; Gust, B. A new arylsulfate sulfotransferase involved in liponucleoside antibiotic biosynthesis in Streptomycetes (2010), J. Biol. Chem., 285, 12684-12694.
[Roubalova 2015] Roubalova, L.; Purchartova, K.; Papou?kova, B.; Vacek, J.; K?en, V.; Ulrichova, J.; Vrba, J. Sulfation modulates the cell uptake, antiradical activity and biological effects of flavonoids in vitro: An examination of quercetin, isoquercitrin and taxifolin (2015), Bioorg. Med. Chem., 23, 5402-5409.
[Tang 2013] Tang, X.; Eitel, K.; Kaysser, L.; Kulik, A.; Grond, S.; Gust, B. A two-step sulfation in antibiotic biosynthesis requires a type III polyketide synthase (2013), Nat. Chem. Biol., 9, 610-615.
[Wiker 2019] Wiker, F.; Konnerth, M.; Helmle, I.; Kulik, A.; Kaysser, L.; Gross, H.; Gust, B. Identification of novel alpha-pyrones from Conexibacter woesei serving as sulfate shuttles (2019), ACS Chem. Biol., 14, 1972-1980 .